Ligand: LCL161
Type: synthetic organic

Targets:
baculoviral IAP repeat containing 2 [BIRC2] (inhibitor, inhibition, family selective; pIC50 7.2; human; PMID 24083782)
X-linked inhibitor of apoptosis [XIAP] (inhibitor, inhibition, family selective; pIC50 7.5; human; PMID 24083782)